Pattern of miR-34 (the black arrow) and miR-424 (the red arrow) that inhibit or promote DENV replication by regulating host factors (Yinghua Su, et al
Host factors and genetic polymorphisms influencing dengue infection. Mariam Ahmed Mehak, et al. Virus Res. 2025 Oct;360(NA). PMC12444169, F15

Pattern of miR-34 (the black arrow) and miR-424 (the red arrow) that inhibit or promote DENV replication by regulating host factors (Yinghua Su, et al., 2021). (a) The induction of the innate response by virus infection or other stimuli through pattern recognition/retinoic acid inducible gene I (RIG-I)-like receptors. (b)Viral infection leads to activation of innate immunity and first induces phosphorylation of TANK-binding kinase 1 (TBK1). (c) This is followed by the phosphorylation or homodimerization of the interferon regulatory factor 3 (IRF3), (d) and then it translocates into the nucleus, where it induces the transcription of type I Interferons (IFNs) and interferon stimulated genes. (e) Meanwhile, the viral infection also activate the Wnt signaling pathway, (f) leading to the repression of the Glycogen synthase kinase 3 beta (GS3Kβ) phosphorylation, and (g) which suppresses the IFN pathway by interacting with TBK1. The intersection between these two pathways suggests that the Wnt signaling pathway can modulate the innate inflammatory response. (h) miR-34 can act as an inhibitor of the Wnt signaling pathway to enhance type I IFN signaling, leading to a cellular antiviral status (Smith et al., 2017). (i) miR-424 suppresses expression of the E3 ubiquitin ligase SIAH1; (j) SIAH1 binds to and ubiquitinates the innate immune adaptor protein MyD88; (k) SIAH1 knockdown inhibits proteasome-dependent degradation of MyD88; (l) Inhibition of SIAH1 increases MyD88-Mediated NF-kB signaling during DENV2 infection; (m) and further promote the production of the NF-kB–activated proinflammatory cytokines

Possible Homo sapiens genes, matched automatically to the figure's text: IRF3, TBK1, TLR7, MYD88, MIR424
